MNXR153551: Fe(III)hydroxamate reductase

Reaction: 2 iron(III) hydroxamate (MNXM1104625) + FMNH2 (MNXM1107623) = FMN (MNXM1364147) + 2 Fe(2+) (MNXM1370983) + 2 Fe(III)hydoxamate, unloaded (MNXM90823)
Not balanced or not checked.

The same reaction in each source database:
- ModelSEED rxn08486 (Fe(III)hydroxamate reductase; FE3HOXR2): FMNH2 + 2 Fe(III)hydroxamate = FMN + 2 H+ + 2 Fe+2 + 2 Fe(III)hydoxamate, unloaded
